# ribosome modulation factor
KEGG ortholog K03812
Symbol: rmf

## Genes in model organisms
  Escherichia coli K-12 MG1655: rmf
  Pseudomonas aeruginosa PAO1: rmf
